Kinetic measurements of one enzymatic reaction
Homo sapiens: In linear amides (EC 3.5.1).
  forward direction; recombinant; pH 7.5, 37 °C; concentration(Succinyl-protein) 0 to 0.00075 M, kcat/Km(Succinyl-protein) 4300 M^-1 s^-1, kcat 0.025 ± 0.002 s^-1, Km(Succinyl-protein) 5.8e-06 ± 2.7e-06 M, concentration(NAD+) 0.001 M
  forward direction; recombinant; pH 7.5, 37 °C; concentration(Succinyl-protein) 0 to 0.00075 M, concentration(NAD+) 0.001 M, Km(Succinyl-protein) 1.4e-05 ± 4e-06 M, kcat/Km(Succinyl-protein) 2000 M^-1 s^-1, kcat 0.028 ± 0.002 s^-1
  forward direction; recombinant; pH 7.5, 37 °C; concentration(Succinyl-protein) 0 to 0.00075 M, kcat 0.268 ± 0.051 s^-1, kcat/Km(Succinyl-protein) 600 M^-1 s^-1, concentration(NAD+) 0.001 M, Km(Succinyl-protein) 0.00045 ± 0.00015 M
  forward direction; recombinant; pH 7.5, 37 °C; kcat/Km(Succinyl-protein) 710 M^-1 s^-1, kcat 0.029 ± 0.002 s^-1, concentration(Succinyl-protein) 0 to 0.00075 M, Km(Succinyl-protein) 4.1e-05 ± 1.1e-05 M, concentration(NAD+) 0.001 M

Reaction: NAD+ + Succinyl-protein <-> Nicotinamide + Protein + O-Succinyl-ADP-ribose (SABIO-RK)